Candidate Homo sapiens genes, from OCR of the figure and alias matching: SOX9, SOX5, SOX6, RUNX2, RUNX3, MEF2C, MEF2D, ATF4

Caption: Schematic describes the major developmental steps that underlie the differentiation of preskeletal mesenchymal cells toward endochondral (right) and intramembranous (left) ossification. Multiple distinct mechanisms control fate determination and commitment of the progenitor cells to either developmental pathway, including hypoxia and retinoid and Wnt/β-catenin signaling that are particularly relevant to studies discussed in this review article. In many if not all respects, these developmental pathways are recapitulated in the formation of endochondral and intramembranous masses of HO tissue. Thus, specific steps and factors involved in each developmental pathway are being tested and exploited as possible and reasonable therapeutic targets for acquired and/or congenital forms of HO (as described in the text). Note that factors and pathways mediating the transition from mineralized hypertrophic cartilage to endochondral bone are very similar to those regulating osteogenic differentiation (listed on the left). BMP, bone morphogenetic protein; HIF, hypoxia-inducible factor; RAR, retinoic acid receptor; ul-RAR, unliganded RAR; PTHrP, parathyroid hormone-related protein; IHH, indian hedgehog; APase, alkaline phosphatase; MMP, matrix metalloprotease; VEGF, vascular endothelial growth factor; FGF, fibroblast growth factor; FGFR, fibroblast growth factor receptor; and OSX, osterix.
Paper: Acquired and congenital forms of heterotopic ossification: New pathogenic insights and therapeutic opportunities. Maurizio Pacifici. Curr Opin Pharmacol. 2018 Jun;40:51-58. PMC6015534, F1
Pathway figure: Schematic describes the major developmental steps that underlie the differentiation of preskeletal mesenchymal cells toward endochondral (right) and intramembranous (left) ossification
